# Porphyrin Metabolism (SMP0000953, PW000936)

Organism: Escherichia coli
Category: Metabolite Pathway / Metabolic

## Description
The metabolism of porphyrin begins with with glutamic acid being processed by an ATP-driven glutamyl-tRNA synthetase by interacting with hydrogen ion and tRNA(Glu), resulting in amo, pyrophosphate and L-glutamyl-tRNA(Glu) Glutamic acid. Glutamic acid can be obtained as a result of L-glutamate metabolism pathway, glutamate / aspartate : H+ symporter GltP, glutamate:sodium symporter or a glutamate / aspartate ABC transporter . L-glutamyl-tRNA(Glu) Glutamic acid interacts with a NADPH glutamyl-tRNA reductase resulting in a NADP, a tRNA(Glu) and a (S)-4-amino-5-oxopentanoate. This compound interacts with a glutamate-1-semialdehyde aminotransferase resulting a 5-aminolevulinic acid. This compound interacts with a porphobilinogen synthase resulting in a hydrogen ion, water and porphobilinogen. The latter compound interacts with water resulting in hydroxymethylbilane synthase resulting in ammonium, and hydroxymethylbilane. Hydroxymethylbilane can either be dehydrated to produce uroporphyrinogen I or interact with a uroporphyrinogen III synthase resulting in a water molecule and a uroporphyrinogen III. Uroporphyrinogen I interacts with hydrogen ion through a uroporphyrinogen decarboxylase resulting in a carbon dioxide and a coproporphyrinogen I Uroporphyrinogen III can be metabolized into precorrin by interacting with a S-adenosylmethionine through a siroheme synthase resulting in hydrogen ion, an s-adenosylhomocysteine and a precorrin-1. On the other hand, Uroporphyrinogen III interacts with hydrogen ion through a uroporphyrinogen decarboxylase resulting in a carbon dioxide and a Coproporphyrinogen III. Precorrin-1 reacts with a S-adenosylmethionine through a siroheme synthase resulting in a S-adenosylhomocysteine and a Precorrin-2. The latter compound is processed by a NAD dependent uroporphyrin III C-methyltransferase [multifunctional] resulting in a NADH and a sirohydrochlorin. This compound then interacts with Fe 2+ uroporphyrin III C-methyltransferase [multifunctional] resulting in a hydrogen ion and a siroheme. The siroheme is then processed in sulfur metabolism pathway. Uroporphyrinogen III can be processed in anaerobic or aerobic condition. Anaerobic: Uroporphyrinogen III interacts with an oxygen molecule, a hydrogen ion through a coproporphyrinogen III oxidase resulting in water, carbon dioxide and protoporphyrinogen IX. The latter compound then interacts with an 3 oxygen molecule through a protoporphyrinogen oxidase resulting in 3 hydrogen peroxide and a Protoporphyrin IX Aerobic: Uroporphyrinogen III reacts with S-adenosylmethionine through a coproporphyrinogen III dehydrogenase resulting in carbon dioxide, 5-deoxyadenosine, L-methionine and protoporphyrinogen IX. The latter compound interacts with a meanquinone through a protoporphyrinogen oxidase resulting in protoporphyrin IX. The protoporphyrin IX interacts with Fe 2+ through a ferrochelatase resulting in a hydrogen ion and a ferroheme b. The ferroheme b can either be incorporated into the oxidative phosphorylation as a cofactor of the enzymes involved in that pathway or it can interact with hydrogen peroxide through a catalase HPII resulting in a heme D. Heme D can then be incorporated into the oxidative phosphyrlation pathway as a cofactor of the enzymes involved in that pathway. Ferroheme b can also interact with water and a farnesyl pyrophosphate through a heme O synthase resulting in a release of pyrophosphate and heme O. Heme O is then incorporated into the Oxidative phosphorylation pathway.

## Reactions
1. Transport: Sodium [Periplasmic Space] + L-Glutamic acid [Periplasmic Space] => Sodium [Cytosol] + L-Glutamic acid [Cytosol]; transporter: Sodium/glutamate symport carrier protein (gltS)
2. Transport: Hydrogen Ion [Periplasmic Space] + L-Glutamic acid [Periplasmic Space] => Hydrogen Ion [Cytosol] + L-Glutamic acid [Cytosol]; transporter: Proton glutamate symport protein (gltP)
3. L-Glutamic acid [Periplasmic Space] + Adenosine triphosphate [Cytosol] + Water [Cytosol] => Adenosine diphosphate [Cytosol] + Phosphate [Cytosol] + Hydrogen Ion [Cytosol] + L-Glutamic acid [Cytosol]; enzyme: glutamate / aspartate ABC transporter (gltK, gltL, gltI, gltJ) in Inner Membrane
4. Precorrin 2 + NAD <=> NADH + 2 Hydrogen Ion + Sirohydrochlorin; enzyme: Siroheme synthase (cysG)
5. Fe2+ + Sirohydrochlorin => Siroheme + 2 Hydrogen Ion; enzyme: Siroheme synthase (cysG)
6. 8 L-Glutamic acid + 8 Hydrogen Ion + 8 tRNA(Glu) + 8 Adenosine triphosphate => 8 Adenosine monophosphate + 8 Pyrophosphate + 8 L-Glutamyl-tRNA(Glu); enzyme: Glutamyl-tRNA synthetase (gltX)
7. 8 NADPH + 8 L-Glutamyl-tRNA(Glu) => 8 (S)-4-amino-5-oxopentanoate + 8 NADP + 8 tRNA(Glu); enzyme: glutamyl-tRNA reductase (hemA); EC 1.2.1.70
8. 8 (S)-4-amino-5-oxopentanoate => 8 5-Aminolevulinic acid; enzyme: glutamate-1-semialdehyde aminotransferase (hemL); EC 5.4.3.8
9. 8 5-Aminolevulinic acid => 8 Water + 4 Porphobilinogen + 4 Hydrogen Ion; enzyme: porphobilinogen synthase (hemB); EC 4.2.1.24
10. Water + 4 Porphobilinogen => 4 Ammonium + Hydroxymethylbilane; enzyme: Porphobilinogen deaminase (hemC); EC 2.5.1.61
11. Hydroxymethylbilane => Uroporphyrinogen I + Water; spontaneous
12. 4 Hydrogen ion + Uroporphyrinogen I => Coproporphyrinogen I + 4 Carbon dioxide; enzyme: Uroporphyrinogen decarboxylase (hemE)
13. Hydroxymethylbilane => Water + Uroporphyrinogen III; enzyme: Uroporphyrinogen-III synthase (hemD); EC 4.2.1.75
14. 4 Hydrogen Ion + Uroporphyrinogen III => 4 Carbon dioxide + Coproporphyrinogen III; enzyme: Uroporphyrinogen decarboxylase (hemE); EC 4.1.1.37
15. Coproporphyrinogen III + S-Adenosylmethionine => Carbon dioxide + Protoporphyrinogen IX + 5'-Deoxyadenosine + L-Methionine; enzyme: Oxygen-independent coproporphyrinogen-III oxidase (hemN)
16. menaquinone-8 + Protoporphyrinogen IX => Protoporphyrin IX + Menaquinol 6; enzyme: protoporphyrinogen oxidase (hemG); EC 1.3.5.3
17. Protoporphyrin IX + Fe2+ => 2 Hydrogen Ion + ferroheme b; enzyme: Ferrochelatase (hemH); EC 4.99.1.1
18. Water + Farnesyl pyrophosphate + ferroheme b => Pyrophosphate + Heme O; enzyme: Protoheme IX farnesyltransferase (cyoE); EC 2.5.1.-
19. Hydrogen peroxide + ferroheme b => Heme D; enzyme: catalase II (katE); EC 1.11.1.6
20. 3 Oxygen + Protoporphyrinogen IX => Protoporphyrin IX + 3 Hydrogen peroxide; enzyme: protoporphyrinogen oxidase (hemG); EC 1.3.5.3
21. 2 Hydrogen Ion + Oxygen + Coproporphyrinogen III => 2 Water + 2 Carbon dioxide + Protoporphyrinogen IX; enzyme: coproporphyrinogen III oxidase (hemF); EC 1.3.3.3
22. S-Adenosylmethionine + Uroporphyrinogen III => S-Adenosylhomocysteine + Hydrogen Ion + Precorrin-1; enzyme: Siroheme synthase (cysG); EC 2.1.1.107
23. Precorrin-1 + S-Adenosylmethionine => S-Adenosylhomocysteine + Precorrin-2; enzyme: Siroheme synthase (cysG)
24. NAD + Precorrin-2 => NADH + Hydrogen Ion + Sirohydrochlorin; enzyme: Siroheme synthase (cysG)

## Linked pathways
L-Glutamate Metabolism (SMP0000811) via L-Glutamic acid; Sulfur Metabolism (SMP0000939) via Siroheme; Oxidative Phosphorylation (SMP0000936) via Heme O, ferroheme b, Heme D

## Proteins
Delta-aminolevulinic acid dehydratase (hemB, P0ACB2); Protoporphyrinogen oxidase (hemG, P0ACB4); Proton glutamate symport protein (gltP, P21345); Siroheme synthase (cysG, P0AEA8); Uroporphyrinogen decarboxylase (hemE, P29680); Glutamate/aspartate transport ATP-binding protein gltL (gltL, P0AAG3); Glutamyl-tRNA reductase (hemA, P0A6X1); Protoheme IX farnesyltransferase (cyoE, P0AEA5); Catalase HPII (katE, P21179); Glutamate/aspartate periplasmic-binding protein (gltI, P37902); Sodium/glutamate symport carrier protein (gltS, P0AER8); Glutamate/aspartate transport system permease protein gltK (gltK, P0AER5); Glutamate/aspartate transport system permease protein gltJ (gltJ, P0AER3); Porphobilinogen deaminase (hemC, P06983); Uroporphyrinogen-III synthase (hemD, P09126); Glutamyl-tRNA synthetase (gltX, P04805); Oxygen-independent coproporphyrinogen-III oxidase (hemN, P32131); Glutamate-1-semialdehyde 2,1-aminomutase (hemL, P23893); Ferrochelatase (hemH, P23871); Coproporphyrinogen-III oxidase, aerobic (hemF, P36553)

## Metabolites
(S)-4-amino-5-oxopentanoate; 5'-Deoxyadenosine; 5-Aminolevulinic acid; Adenosine diphosphate; Adenosine monophosphate; Adenosine triphosphate; Ammonium; Carbon dioxide; Coproporphyrinogen I; Coproporphyrinogen III; Farnesyl pyrophosphate; Fe2+; Heme D; Heme O; Hydrogen Ion; Hydrogen ion; Hydrogen peroxide; Hydroxymethylbilane; L-Glutamic acid; L-Methionine; Menaquinol 6; NAD; NADH; NADP; NADPH; Oxygen; Phosphate; Porphobilinogen; Precorrin 2; Precorrin-1; Precorrin-2; Protoporphyrin IX; Protoporphyrinogen IX; Pyrophosphate; S-Adenosylhomocysteine; S-Adenosylmethionine; Siroheme; Sirohydrochlorin; Sodium; Uroporphyrinogen I; Uroporphyrinogen III; Water; ferroheme b; menaquinone-8

## References
PMID 12177321, PMID 13680202, PMID 170266, PMID 12195810, PMID 2254324, PMID 2017136, PMID 2537813, PMID 8905232, PMID 9278503, PMID 16738553, PMID 3015933, PMID 2201777